# TCF20 (transcription factor 20)

Organism: Homo sapiens
Source: CollecTRI
Content: signed transcription factor to target gene interactions collected from curated and text-mined resources

Activated targets (1):
- MMP3 (matrix metallopeptidase 3): ExTRI, SIGNOR; PMID 10995766, 7760812

Targets with no sign in the literature, counted as activated by default (4):
- AR (androgen receptor): ExTRI; PMID 21935435
- SQSTM1 (sequestosome 1): ExTRI; PMID 24416372
- DRD1 (dopamine receptor D1): ExTRI; PMID 12872983
- TCF20 (transcription factor 20): ExTRI; PMID 21935435
